Events in order:
1. Molecular initiating event: Decrease, Coupling of oxidative phosphorylation [cellular level]
2. Key event: Increase, Glycolysis [cellular level]
3. Key event: Decrease, Glucose pool [cellular level]
4. Key event: Decrease, Cell proliferation [cellular level]
5. Adverse outcome: Decrease, Growth [individual level]

Causal links:
- Decrease, Coupling of oxidative phosphorylation -> Increase, Glycolysis (adjacent)
- Increase, Glycolysis -> Decrease, Glucose pool (adjacent)
- Decrease, Glucose pool -> Decrease, Cell proliferation (adjacent)
- Decrease, Cell proliferation -> Decrease, Growth (adjacent)

Name: Uncoupling of oxidative phosphorylation leading to growth inhibition via glucose depletion
Adverse outcome pathway 267, AOP-Wiki. Short name: Uncoupling of OXPHOS leading to growth inhibition 5
OECD status: Under Development

Abstract:
The proposed project aims to develop a network of AOPs for mitochondrial uncoupler mediated adverse effects on aquatic organisms.

Background:
The mitochondrion is central for diverse types of physiological processes, such as energy production, cell cycle regulation, lipid metabolism and ion homeostasis. Mitochondrial dysfunction has frequently been reported as a common (eco)toxicological effect induced by a wide range of environmental stressors through direct or indirect modes of action (Meyer et al., 2013). Chemical mediated mitochondrial dysfunctions are tightly associated with various diseases in human, such as neurodegeneration, cardiovascular malfunction, diabetes and cancer, and multiple types of effects in wildlife, such as metabolic disorders, growth arrest, developmental abnormalities, reproduction failure, mortality and population decline (Meyer et al., 2013). Several mitochondrial dysfunction related MIEs have been well characterized, such as uncoupling of oxidative phosphorylation (OXPHOS) and inhibition of specific protein complexes in the mitochondrial electron transport chain. These MIEs commonly affect the mitochondrial membrane potential and ATP synthetic processes, induce reactive oxygen species (ROS) and oxidative damage to DNA, protein and lipid, modulate plasma membrane ion transporter activities and trigger programmed cell death.

Evidence for chemical initiation (Decrease, Coupling of oxidative phosphorylation):
Decreased coupling of oxidative phosphorylation can be directly triggered by “uncouplers” as a molecular initiating event.
- Most of the chemical uncouplers are protonophores, a type of proton binders that can translocate protons across membranes. These protonophores share several common structural characteristics, such as bulky hydrophobic moiety, an acid dissociable group and a strong electron-withdrawing group (Terada 1990). Weak acids such as phenols, benzimidazoles and salicylic acids are considered potential protonophores.
- Classical uncouplers, such as carbonyl cyanide-p-trifluoromethoxyphenylhydrazone (FCCP), carbonyl cyanide m-chlorophenyl hydrazone (CCCP), 2,4-dinitrophenol (DNP), pentachlorophenol (PCP) and SF-6847 (Terada 1990).
- Newer uncouplers, such as triclosan (Shim 2016; Weatherly 2016), emodin (Sugiyama 2019), and hydroxylated polybrominated diphenyl ethers (PBDEs) (Legradi 2014) have been widely investigated in vertebrates.
- Computational predictions based on quantitative structure-activity relationships (Russom 1997; Schultz 1997; Naven 2012; Dreier 2019; Troger 2020) and in vitro high-throughput screening (Escher 2002; Attene-Ramos 2013; Attene-Ramos 2015; Xia 2018) have facilitated the identification and classification of potential uncouplers from a large list of chemicals.

Regulatory relevance (Decrease, Growth):
Growth is a regulatory relevant chronic toxicity endpoint for almost all organisms. Multiple OECD test guidelines have included growth either as a main endpoint of concern, or as an additional endpoint to be considered in the toxicity assessments. Relevant test guidelines include, but not only limited to:
-Test No. 201: Freshwater Alga and Cyanobacteria, Growth Inhibition Test
-Test No. 208: Terrestrial Plant Test: Seedling Emergence and Seedling Growth Test
-Test No. 211: Daphnia magna Reproduction Test
-Test No. 212: Fish, Short-term Toxicity Test on Embryo and Sac-Fry Stages
-Test No. 215: Fish, Juvenile Growth Test
-Test No. 221: Lemna sp. Growth Inhibition Test
-Test No. 228: Determination of Developmental Toxicity to Dipteran Dung Flies (Scathophaga stercoraria L. (Scathophagidae), Musca autumnalis De Geer (Muscidae))
-Test No. 241: The Larval Amphibian Growth and Development Assay (LAGDA)
-Test No. 407: Repeated Dose 28-day Oral Toxicity Study in Rodents
-Test No. 408: Repeated Dose 90-Day Oral Toxicity Study in Rodents
-Test No. 416: Two-Generation Reproduction Toxicity
-Test No. 422: Combined Repeated Dose Toxicity Study with the Reproduction/Developmental Toxicity Screening Test
-Test No. 443: Extended One-Generation Reproductive Toxicity Study
-Test No. 453: Combined Chronic Toxicity/Carcinogenicity Studies

Known modulating factors:
Modulating Factor (MF) | Influence or Outcome | KER(s) involved
| |